hp26695 (BioModels MODEL2404260001): Methane metabolism
Organism: an unnamed organism
12 reactions and 13 genes.
The model assigns no subsystems; reactions are grouped by the KEGG pathway of their KEGG reaction, so a group may be only a fragment of its pathway.

1. Acetate kinase (ACKr), EC 2.7.2.1, 2.7.2.15
   Acetate + ATP C10H12N5O13P3 ⇌ Acetyl phosphate + ADP C10H12N5O10P2  (cytosol)
   Genes: HP0903

2. Phosphotransacetylase (PTAr), EC 2.3.1.8
   Acetyl-CoA + Phosphate ⇌ Acetyl phosphate + CoA  (cytosol)
   Genes: HP0905

3. Fructose-bisphosphate aldolase (FBA), EC 4.1.2.13
   D-Fructose 1,6-bisphosphate ⇌ Dihydroxyacetone phosphate + Glyceraldehyde 3-phosphate  (cytosol)
   Genes: fba [HP0176]

4. Fructose-bisphosphatase (FBP), EC 3.1.3.11
   D-Fructose 1,6-bisphosphate + H2O → D-Fructose 6-phosphate + Phosphate  (cytosol)
   Genes: fbp [HP1385]

5. Enolase (ENO), EC 4.2.1.11
   D-Glycerate 2-phosphate ⇌ H2O + Phosphoenolpyruvate  (cytosol)
   Genes: eno [HP0154]

6. Phosphoglycerate mutase (PGM), EC 5.4.2.1, 5.4.2.11, 5.4.2.12
   D-Glycerate 2-phosphate ⇌ 3-Phospho-D-glycerate  (cytosol)
   Genes: gpmI [HP0974]

7. Phosphoglycerate dehydrogenase (PGCD), EC 1.1.1.95
   3-Phospho-D-glycerate + NAD+ ⇌ 3-Phosphohydroxypyruvate + H+ + NADH  (cytosol)
   Genes: HP0096 and HP0397

8. Phosphoserine transaminase (PSERT), EC 2.6.1.52
   3-Phosphohydroxypyruvate + L-Glutamate → O-Phospho-L-serine + 2-Oxoglutarate  (cytosol)
   Genes: HP0736

9. Phosphoserine phosphatase (L-serine) (PSP_L), EC 3.1.3.3
   H2O + O-Phospho-L-serine → Phosphate + L-Serine  (cytosol)
   Genes: HP0652

10. Glycine hydroxymethyltransferase, reversible (GHMT2r), EC 2.1.2.1
   L-Serine + 5,6,7,8-Tetrahydrofolate ⇌ 5,10-Methylenetetrahydrofolate + Glycine + H2O  (cytosol)
   Genes: glyA [HP0183]

11. Phosphoenolpyruvate synthase (PPS), EC 2.7.9.2
   ATP C10H12N5O13P3 + H2O + Pyruvate → AMP + 3 H+ + Phosphoenolpyruvate + Phosphate  (cytosol)
   Genes: ppsA [HP0121]

12. trimethylamine:cytochrome c oxidoreductase (R02560), EC 1.7.2.3
   Trimethylamine + 2 Ferricytochrome c + H2O → 2 Ferrocytochrome C + Trimethylamine N-oxide + 3 H+  (cytosol)
   Genes: HP0407